Mitochondrial complex I inhibition leading to chemical-induced Fanconi syndrome
Organism: Homo sapiens. WikiPathways WP4944.
Classified as: altered metabolic pathway; disease pathway; Fanconi syndrome

This pathway is a meta-pathway that represents an updated version of the Adverse Outcome Pathway 276: Inhibition of complex I of the electron transport chain leading to chemical induced Fanconi syndrome (https://aopwiki.org/aops/276). All Key Events are present as Key Event nodes, with their corresponding molecular pathways as pathway nodes.

Interactions:
- Deguelin leads to KE888: Binding of inhibitor, NADH-ubiquinone oxidoreductase (complex I)
- KE888: Binding of inhibitor, NADH-ubiquinone oxidoreductase (complex I) -- [Assembly of mitochondrial complex I]
- KE888: Binding of inhibitor, NADH-ubiquinone oxidoreductase (complex I) leads to KE887: Inhibition, NADH-ubiquinone oxidoreductase (complex I)
- KE887: Inhibition, NADH-ubiquinone oxidoreductase (complex I) -- [Assembly of mitochondrial complex I]
- KE887: Inhibition, NADH-ubiquinone oxidoreductase (complex I) leads to KE1477: Decrease, OXPHOS
- KE1477: Decrease, OXPHOS leads to KE1562: Decreased Na/K ATPase activity
- KE1562: Decreased Na/K ATPase activity -- [Oxidative stress response]
- KE1562: Decreased Na/K ATPase activity leads to KE889: Impaired, Proteostasis
- KE1562: Decreased Na/K ATPase activity leads to KE55: N/A, Cell injury/death
- KE889: Impaired, Proteostasis leads to KE55: N/A, Cell injury/death
- KE889: Impaired, Proteostasis -- [Impaired proteostasis]
- KE889: Impaired, Proteostasis -- [Unfolded Protein Response]
- KE889: Impaired, Proteostasis leads to KE1563: Decreased proximal tubular vectorial transport
- KE55: N/A, Cell injury/death -- [Apoptosis]
- KE55: N/A, Cell injury/death -- [Necrosis]
- KE55: N/A, Cell injury/death -- [Autophagy]
- KE55: N/A, Cell injury/death leads to KE1563: Decreased proximal tubular vectorial transport
- [Apoptosis] -- [Ferroptosis]
- KE1563: Decreased proximal tubular vectorial transport -- [Decreased proximal tubule vectorial transport]
- KE1563: Decreased proximal tubular vectorial transport leads to KE1564: Chemical induced Fanconi syndrome
- Rotenone leads to KE888: Binding of inhibitor, NADH-ubiquinone oxidoreductase (complex I)
- [Decreased mitochondrial oxidative phosphorylation] -- KE1477: Decrease, OXPHOS

Metabolites: Deguelin (CHEBI:4357)

Linked pathways: Autophagy; Necrosis; Decreased proximal tubule vectorial transport; Decreased mitochondrial oxidative phosphorylation; Apoptosis; Ferroptosis; Assembly of mitochondrial complex I; Oxidative stress response; Impaired proteostasis; Unfolded Protein Response